The ATP-binding Cassette (ABC) Superfamily (TC 3.A.1) (part 8 of 20)
============================================================

Transporter Classification Database family. Class 3: Primary Active Transporters; subclass 3.A: P-P-bond-hydrolysis-driven transporters. Superfamily: AAA-ATPase Superfamily. 1075 transport systems.

3.A.1.15.12  Metal ion (probably iron) uptake permease , YtgABC-RD. The third gene in the ytg operon is fused, the N-terminal membrane domain being fused to the C-terminal transcriptional regulator homologous to the diphtheria toxin repressor, DtxR. These two domains may be proteolitically processed yielding the two active proteins (Thompson et al. 2012).
Example: YtgABC-RD of Chlamydia trachomatis YtgA (R) (O9S529) YtgB (C) (084071) YtgC-R (M-R) (084072) YtgD (M) (084073) [Bacteria, Chlamydiae/Verrucomicrobia group]
Substrates: iron(2+)
Proteins: Q3Y4D4 - YtgA - Chlamydia trachomatis - 1 TMS; CT_068 (O84071) - Probable metal transport system ATP-binding protein CT_068 - Chlamydia trachomatis serovar D (strain ATCC VR-885 / DSM 19411 / UW-3/Cx) - Cell inner membrane / Peripheral membrane protein; CT_069 (O84072) - Probable metal transport system membrane protein CT_069 - Chlamydia trachomatis serovar D (strain ATCC VR-885 / DSM 19411 / UW-3/Cx) - 7 TMS - Cell inner membrane / Multi-pass membrane protein; CT_070 (O84073) - Probable metal transport system membrane protein CT_070 - Chlamydia trachomatis serovar D (strain ATCC VR-885 / DSM 19411 / UW-3/Cx) - 10 TMS - Cell inner membrane / Multi-pass membrane protein

3.A.1.15.13  The ZnuA18/ZnuA08/ZnuB/ZnuC zinc (Zn2+) uptake system (Hudek et al. 2013). ZnuB (M) and ZnuC (C) can function with either of two zinc ion receptors, ZnuA18 (R) which is encoded in the znuACB operon, and ZnuA08 (R) which is encoded elsewhere on the chromosome. ZnuA18 is more efficient that ZnuA08 in promoting uptake (Hudek et al. 2013).
Example: Zn2+ uptake system of Nostoc punctiforme ZnuA18 (R) (B2IWS9) ZnuA08 (R) (B2J0B7) ZnuB (M) B2IWT1) ZnuC (C) (B2IWT0) [Bacteria, Cyanobacteria]
Substrates: zinc(2+)
Proteins: B2IWT1 - ABC-3 protein - Nostoc punctiforme (strain ATCC 29133 / PCC 73102) - 7 TMS - Membrane / Multi-pass membrane protein; B2IWT0 - ABC transporter related - Nostoc punctiforme (strain ATCC 29133 / PCC 73102); B2IWS9 - Periplasmic solute binding protein - Nostoc punctiforme (strain ATCC 29133 / PCC 73102) - 1 TMS; B2J0B7 - Periplasmic solute binding protein - Nostoc punctiforme (strain ATCC 29133 / PCC 73102) - 1 TMS

3.A.1.15.14  High affinity Mn2+ uptake complex, PsaABC (Lisher et al. 2013). The crystal structure of the manganese transporter PsaBC from Streptococcus pneumoniae has been solved in an open-inward conformation (Neville et al. 2021). The type II transporter has a tightly closed transmembrane channel due to "extracellular gating" residues that prevent water permeation and ion reflux. Below these residues, the channel contains a metal coordination site, which is essential for manganese translocation. Mutagenesis of the extracellular gate perturbs manganese uptake, while coordination site mutagenesis abolishes import. These structural features are well conserved in metal-specific ABC transporters and are represented throughout the kingdoms of life. Collectively, these results define the structure of PsaBC and reveal the features required for divalent cation transport (Neville et al. 2021).
Example: PsaABC of Streptococcus pneumoniae PsaA (R; 309 aas) PsaB (C; 240 aas) PsaC (M; 282 aas) [Bacteria, Firmicutes]
Substrates: manganese(2+)
Proteins: psaA (P0A4G2) - Manganese ABC transporter substrate-binding lipoprotein PsaA - Streptococcus pneumoniae serotype 4 (strain ATCC BAA-334 / TIGR4) - 1 TMS - Cell membrane / Lipid-anchor; Q97PG9 - Manganese ABC transporter, ATP-binding protein - Streptococcus pneumoniae serotype 4 (strain ATCC BAA-334 / TIGR4); Q2MGF9 - Putative manganese ABC transporter, permease protein - Streptococcus pneumoniae serotype 4 (strain ATCC BAA-334 / TIGR4) - 9 TMS - Membrane / Multi-pass membrane protein
Structures: 1PSZ, 3ZK7, 3ZK8, 3ZK9, 3ZKA, 3ZTT, 4UTO, 4UTP

3.A.1.15.15  High affinity Mn2+ uptake complex, MntABC. The 3-d structure of MntC has been solved to 2.2Å resolution (Gribenko et al. 2013).
Example: MntABC of Staphylococcus aureus MntA of 247 aas (C) MntB of 278 aas (M) MntC of 309 aas (R) [Bacteria, Firmicutes]
Substrates: manganese(2+)
Proteins: G0LRW9 - ABC transporter ATP-binding protein - Staphylococcus aureus subsp. aureus LGA251; G0LRW8 - ABC transporter permease protein - Staphylococcus aureus subsp. aureus LGA251 - 9 TMS; G0LRW7 - ABC transporter extracellular binding protein - Staphylococcus aureus subsp. aureus LGA251 - 1 TMS

3.A.1.15.16  ZnuABC Zinc/Manganese/iron uptake porter
Example: ZnuABC of Leptospira sp. ZnuA (R) 345 aas ZnuB (M) 275 aas ZnuC C) 210 aas [Bacteria, Spirochaetes]
Substrates: iron(2+), manganese(2+), zinc(2+)
Proteins: AID56183 - AID56183.1 zinc ABC transporter ATP-binding protein ZnuC - Leptospira sp. GIMC2001:Bairam-Ali; AID56185 - AID56185.1 zinc ABC transporter periplasmic-binding protein ZnuA - Leptospira sp. GIMC2001:Bairam-Ali - 1 TMS; AID56184 - AID56184.1 zinc ABC transporter inner membrane permease protein ZnuB - Leptospira sp. GIMC2001:Bairam-Ali - 9 TMS

3.A.1.15.17  ZnuABC Zinc/Manganese/Iron uptake porter
Example: ZnuABC of Bdellovibrio bacteriovorus ZnuA (R) ZnuB (M) ZnuC (C) [Bacteria, Proteobacteria]
Substrates: iron(2+), manganese(2+), zinc(2+)
Proteins: BD_RS15420 (Q6MI09) - ABC-type metal ion transport system, periplasmic component - Bdellovibrio bacteriovorus (strain ATCC 15356 / DSM 50701 / NCIB 9529 / HD100); BD_RS15425 (Q6MI08) - ABC-type Manganese and zinc uptake system, ATPase component - Bdellovibrio bacteriovorus (strain ATCC 15356 / DSM 50701 / NCIB 9529 / HD100); BD_RS15430 (Q6MI07) - ABC-type zinc and manganese transporter, ATPase component - Bdellovibrio bacteriovorus (strain ATCC 15356 / DSM 50701 / NCIB 9529 / HD100) - 9 TMS

3.A.1.15.18  ABC high affinity Zinc (Zn2+) uptake porter, ZnuABC. The similar system from Y. pestis has been characterized (Bobrov et al. 2014; Neupane et al. 2018). ZnuA (R) of that systems can bind up to 5 zinc ions with high affinity.
Example: ZnuABC of Yersinia pseudotuberculosis ZnuA, 318 aas, Q66AT6 ZnuB, 261 aas, Q66AT8 ZnuC, 253 aas, Q66AT7 [Bacteria, Proteobacteria]
Substrates: zinc ion
Protein: Q66AT6 - ABC high-affinity zinc uptake transporter, periplasmic binding protein - Yersinia pseudotuberculosis serotype I (strain IP32953) - 1 TMS

3.A.1.15.19  Zinc ion ABC uptake system, AztABCD, where AztD is a periplasmic chaparone protein that feeds Zn2+ into AztC, the periplasmic receptor/binding protein for the transporter (Neupane et al. 2018).
Example: AztABCD of Paracoccus denitrificans AztA, 309 aas, R, (A1B2F3) AztB, 288 aas, 9 TMSs, M, (A1B2F2) AztC. 263 aas, C, (A1B2F1) AztD, 408 aas, Periplasmic chaparone (A1B2F4) [Bacteria, Proteobacteria]
Substrates: zinc ion
Proteins: aztC (A1B2F3) - High-affinity zinc uptake system protein AztC - Paracoccus denitrificans (strain Pd 1222); A1B2F2 - ABC-3 protein - Paracoccus denitrificans (strain Pd 1222) - 9 TMS - Cell membrane / Multi-pass membrane protein; A1B2F1 - ABC transporter related protein - Paracoccus denitrificans (strain Pd 1222); aztD (A1B2F4) - Zinc chaperone AztD - Paracoccus denitrificans (strain Pd 1222)
Structures: 5KZJ, 5W56, 5W57, 6XPN, 6CK1

3.A.1.15.20  ABC uptake transporter specific for Mn2+ and Fe2+, SloABC (Paik et al. 2003). The system is repressed by Mn2+ together with the SloR repressor, encoded by a gene downstream of sloABC.
Example: SloABC of Streptococcus mutans [Bacteria, Firmicutes]
Substrates: iron(2+), manganese(2+)
Proteins: Q8DW86 - Putative ABC transporter, ATP-binding protein possible iron and/or manganese ABC transport system - Streptococcus mutans serotype c (strain ATCC 700610 / UA159); sloC (Q9KIJ3) - Metal ABC transporter substrate-binding lipoprotein SloC - Streptococcus mutans serotype c (strain ATCC 700610 / UA159) - 2 TMS - Cell membrane / Lipid-anchor; Q8DW85 - Putative Mn/Zn ABC transporter - Streptococcus mutans serotype c (strain ATCC 700610 / UA159) - 7 TMS - Cell membrane / Multi-pass membrane protein

3.A.1.15.21  Mn2+ ABC uptake system, MntABC. Titratable transmembrane residues and a hydrophobic plug are essential for manganese import via the Bacillus anthracis ABC transporter MntBC-A (Kuznetsova et al. 2021). Zinc is a high-affinity inhibitor. The transmembrane metal permeation pathway is lined with six titratable residues that can coordinate the positively charged metal, and mutagenesis studies showed that they are essential for manganese transport. Modelling suggested that access to these titratable residues is blocked by a ladder of hydrophobic residues, and ATP-driven conformational changes open and close this hydrophobic seal to permit metal binding and release. The conservation of this arrangement of titratable and hydrophobic residues among ABC transporters of transition metals suggests a common mechanism (Kuznetsova et al. 2021).
Example: 3.A.1.16: The Nitrate/Nitrite/Cyanate Uptake Transporter (NitT) Family (Similar to 3.A.1.12 and 3.A.1.17) [Bacteria, Terrabacteria group, MntABC of Bacillus cereus MntA, R, 311 aas, 1 N-terminal TMSs, Q4V0W6 MntB, C, 249 aas, 0 TMSs, Q4V0W4 MntC, M, 288 aas, 7 TMSs, Q4V0W5]
Substrates: manganese(2+)
Proteins: Q4V0W6 - Adhesion lipoprotein - Bacillus cereus (strain ZK / E33L) - 1 TMS; Q4V0W4 - Manganese ABC transporter, ATP-binding protein - Bacillus cereus (strain ZK / E33L) - 1 TMS; Q4V0W5 - Manganese ABC transporter, permease - Bacillus cereus (strain ZK / E33L) - 7 TMS

Subfamily 3.A.1.16: The Nitrate/Nitrite/Cyanate Uptake Transporter (NitT) Family (Similar to 3.A.1.12 and 3.A.1.17)

3.A.1.16.1  Nitrate/nitrite porterCyanobacteriaNrtABCD of Synechococcus sp. (PCC 7942) NrtA (R) NrtB (M) NrtC (C) NrtD (C)
Substrates: nitrite, nitrate
Proteins: nrtA (P38043) - Nitrate/nitrite binding protein NrtA - Synechococcus elongatus (strain ATCC 33912 / PCC 7942 / FACHB-805) (Anacystis nidulans R2) - 3 TMS; nrtB (P38044) - Nitrate import permease protein NrtB - Synechococcus elongatus (strain ATCC 33912 / PCC 7942 / FACHB-805) (Anacystis nidulans R2) - 6 TMS - Cell membrane / Multi-pass membrane protein; nrtC (P38045) - Nitrate import ATP-binding protein NrtC - Synechococcus elongatus (strain ATCC 33912 / PCC 7942 / FACHB-805) (Anacystis nidulans R2) - Cell membrane / Peripheral membrane protein; nrtD (P38046) - Nitrate import ATP-binding protein NrtD - Synechococcus elongatus (strain ATCC 33912 / PCC 7942 / FACHB-805) (Anacystis nidulans R2) - Cell membrane / Peripheral membrane protein
PMIDs: 8437564
Pfam: PF00528, PF00005

3.A.1.16.2  Bispecific cyanate/nitrite transporter (functions in both cyanate and nitrite assimilation; Maeda and Omata, 2009). Cyanobacteria
Example: CynABD of Synechococcus PCC7942 CynA (R) CynB (M) CynD (C)
Substrates: nitrite, cyanate
Proteins: O05347 - CynD - Synechococcus sp - Cell membrane / Peripheral membrane protein; O07334 - CynA - Synechococcus sp - 2 TMS - Cell membrane / Peripheral membrane protein; Q7BW13 - Integral membrane protein -   - 6 TMS - Membrane / Multi-pass membrane protein
PMIDs: 10779519
Pfam: PF00005, PF00528

3.A.1.16.3  Bicarbonate porter (activated by low [CO2] mediated by CmpR; (Nishimura et al., 2008))CyanobacteriaCmpABCD of Synechococcus sp. CmpA (R) CmpB (M) CmpC (C) CmpD (C)
Substrates: hydrogencarbonate
Proteins: cmpA (P39660) - Bicarbonate-binding protein CmpA - Synechococcus elongatus (strain ATCC 33912 / PCC 7942 / FACHB-805) (Anacystis nidulans R2) - 1 TMS - Cell inner membrane / Peripheral membrane protein; cmpB (Q55106) - Bicarbonate transport system permease protein CmpB - Synechococcus elongatus (strain ATCC 33912 / PCC 7942 / FACHB-805) (Anacystis nidulans R2) - 6 TMS - Cell inner membrane / Multi-pass membrane protein; cmpC (Q55107) - Bicarbonate transport ATP-binding protein CmpC - Synechococcus elongatus (strain ATCC 33912 / PCC 7942 / FACHB-805) (Anacystis nidulans R2) - Cell inner membrane / Peripheral membrane protein; cmpD (Q55108) - Bicarbonate transport ATP-binding protein CmpD - Synechococcus elongatus (strain ATCC 33912 / PCC 7942 / FACHB-805) (Anacystis nidulans R2) - Cell inner membrane / Peripheral membrane protein
PMIDs: 2498292, 16667451, 10557362, 10779519, 11222586
Pfam: PF00005, PF00528

3.A.1.16.4  Nitrate uptake system, NrtABCD (Frías et al., 1997)
Example: NrtABCD of Anabaena (Nostoc) sp. PCC 7120 NrtA (R) (Q44292) NrtB (M) (Q8YRV7) NrtC (C-R) (Q8YRV8) NrtD (C) (Q8YZ25) 3.A.1.17: The Taurine Uptake Transporter (TauT) Family (Similar to 3.A.1.12 and 3.A.1.16) [Cyanobacteria]
Proteins: nrtA (Q44292) - Nitrate/nitrite binding protein NrtA - Nostoc sp. (strain PCC 7120 / SAG 25.82 / UTEX 2576) - 1 TMS; Q8YRV7 - ABC nitrate transport permease protein - Nostoc sp. (strain PCC 7120 / UTEX 2576) - 6 TMS - Membrane / Multi-pass membrane protein; Q8YRV8 - Nitrate transport ATP-binding protein of ABC transporter - Nostoc sp. (strain PCC 7120 / UTEX 2576) - 1 TMS; Q8YZ25 - Asl0662 protein - Nostoc sp. (strain PCC 7120 / UTEX 2576)
PMIDs: 8990301, 11759840, 8982006
Pfam: PF00528, PF00005

Subfamily 3.A.1.17: The Taurine Uptake Transporter (TauT) Family (Similar to 3.A.1.12 and 3.A.1.16)

3.A.1.17.1  Taurine (2-aminoethane sulfonate) porterProteobacteriaTauABC of E. coli TauA (R) TauB (C) TauC (M)
Substrates: taurine
Proteins: tauA (Q47537) - Taurine-binding periplasmic protein - Escherichia coli (strain K12) - Periplasm; tauB (Q47538) - Taurine import ATP-binding protein TauB - Escherichia coli (strain K12) - 1 TMS - Cell inner membrane / Peripheral membrane protein; tauC (Q47539) - Taurine transport system permease protein TauC - Escherichia coli (strain K12) - 6 TMS - Cell inner membrane / Multi-pass membrane protein
Structures: 6SSY, 6ST0, 6ST1, 6STL
PMIDs: 8808933, 9278503, 16738553, 8774726, 10781534, 15919996
Pfam: PF04069, PF00005, PF00528

3.A.1.17.2  Aromatic sulfonate porterProteobacteriaSsuABC of Pseudomonas putida SsuA (R) SsuB (C) SsuC (M)
Substrates: sulfonate
Proteins: O85763 - SsuA - Pseudomonas putida - 1 TMS - Cell inner membrane / Multi-pass membrane protein; O85765 - SsuC - Pseudomonas putida - 6 TMS - Membrane / Multi-pass membrane protein; ssuB (Q8KZQ6) - Aliphatic sulfonates import ATP-binding protein SsuB - Pseudomonas putida (Arthrobacter siderocapsulatus) - Cell inner membrane / Peripheral membrane protein
PMIDs: 10361295, 12835925, 10781557
Pfam: PF00528, PF00005

3.A.1.17.3  The putative hydroxymethylpyrimidine uptake permease, HI0354-7 (Rodionov et al., 2002)
Example: HI0354-7 of Haemophilus influenzae HI0354 (C) (P44656) HI0355 (M) (Q57306) HI0357 (R) (P44658) [Bacteria]
Substrates: pyrimidine
Proteins: HI_0354 (P44656) - Uncharacterized ABC transporter ATP-binding protein HI_0354 - Haemophilus influenzae (strain ATCC 51907 / DSM 11121 / KW20 / Rd); HI_0357 (P44658) - Putative thiamine biosynthesis protein HI_0357 - Haemophilus influenzae (strain ATCC 51907 / DSM 11121 / KW20 / Rd) - 1 TMS; HI_0355 (Q57306) - Probable ABC transporter permease protein HI_0355 - Haemophilus influenzae (strain ATCC 51907 / DSM 11121 / KW20 / Rd) - 6 TMS - Cell inner membrane / Multi-pass membrane protein
PMIDs: 7542800, 10675023
Pfam: PF00005, PF00528

3.A.1.17.4  The taurine uptake system, TauABC (Krejcík et al., 2008). Proteobacteria
Example: TauABC of Neptuniibacter caesariensis TauA (Q2BM68) TauB (Q2BM69) TauC (Q2BM70)
Substrates: taurine
Proteins: Q2BM68 - ABC taurine transporter, periplasmic ligand binding protein - Neptuniibacter caesariensis - 1 TMS; Q2BM69 - Putative taurin uptake ABC transporter ATP-binding protein - Neptuniibacter caesariensis - Secreted; Q2BM70 - Putative taurine uptake ABC transporter permease protein - Neptuniibacter caesariensis - 6 TMS - Membrane / Multi-pass membrane protein
Pfam: PF00005, PF00528

3.A.1.17.5  The phthalate uptake system, OphFGH (Chang et al. 2009).
Example: OphFGH of Burkholderia capacia OphF (R) (C0LZR7) OphG (M) (C0LZR8) OphH (C) (C0LZR9) [Bacteria]
Substrates: phthalate(2-)
Proteins: C0LZR7 - OphF - Burkholderia cepacia - 3 TMS - Membrane / Multi-pass membrane protein; C0LZR8 - OphG - Burkholderia cepacia - 6 TMS - Membrane / Multi-pass membrane protein; C0LZR9 - OphH - Burkholderia cepacia - Membrane / Multi-pass membrane protein
Pfam: PF00528, PF00005

3.A.1.17.6  Putative hydroxymethylpyrimidine transport system, ThiXYZ (Rodionov et al., 2009)
Example: ThiXYZ of Pasteurella multocida ThiX (M) (Q9CLG9) ThiY (Q9CLH1) ThiZ (Q9CLG8) [Actinobacteria, Proteobacteria]
Substrates: pyrimidine
Proteins: Q9CLG8 - Putative uncharacterized protein - pasteurella multocida; Q9CLG9 - Putative uncharacterized protein - pasteurella multocida - 6 TMS - Membrane / Multi-pass membrane protein; Q9CLH1 - Putative uncharacterized protein - pasteurella multocida - Membrane / Multi-pass membrane protein
PMIDs: 11248100
Pfam: PF00528, PF00005

3.A.1.17.7  Putative riboflavin transport system, RibXY. Regulated by FMN riboswitch (Vitreschak et al. 2002)
Example: RibXY of Roseiflexus castenholziiRibX (M) (A7NLS3)RibY (R) (A7NLS2) [Chloroflexi]
Substrates: riboflavin
Proteins: A7NLS3 - Binding-protein-dependent transport systems inner membrane component - Roseiflexus castenholzii (strain DSM 13941 / HLO8) - 6 TMS; A7NLS2 - NMT1/THI5 like domain protein - Roseiflexus castenholzii (strain DSM 13941 / HLO8) - 1 TMS

3.A.1.17.8  Putative thiamine transport system, ThiXYZ (Rodionov et al., 2002). Regulated by TPP (thiamin) riboswitch.
Example: ThiXYZ of Roseiflexus castenholziThiX (M) (A7NH43)ThiY (R) (A7NH44)ThiZ (C) (A7NH45) 3.A.1.18: The Cobalt Uptake Transporter (CoT) Family [Chloroflexi]
Substrates: thiamine(1+)
Proteins: A7NH43 - Binding-protein-dependent transport systems inner membrane component - Roseiflexus castenholzii (strain DSM 13941 / HLO8) - 6 TMS; A7NH45 - ABC transporter related - Roseiflexus castenholzii (strain DSM 13941 / HLO8) - 1 TMS; A7NH44 - NMT1/THI5 like domain protein - Roseiflexus castenholzii (strain DSM 13941 / HLO8) - 1 TMS

3.A.1.17.9  Uncharacterized membrane protein of 733 aas and 12 TMSs. The other constituents of the system have not been identified.
Example: UP of Chondrus crispus [Eukaryota, Florideophyceae]
Protein: CHC_T00000780001 (R7QS55) - Stackhouse genomic scaffold, scaffold_628 - Chondrus crispus (Carragheen moss) - 13 TMS - Membrane / Multi-pass membrane protein

3.A.1.17.10  Aliphatic sulfonate (alkanesulfonate) import permease, SsuABC (YcbOEM) and is regluated by the transcriptional activator, Cbl (van Der Ploeg et al. 1999; Eichhorn and Leisinger 2001).
Example: SsuABC of E. coli SsuA (YcbO), (R), 319 aas SsuB (YcbE), (C), 255 aas SsuC (YcbM), (M), 263 aa [Bacteria, Proteobacteria]
Substrates: sulfonate
Proteins: ssuA (P75853) - Putative aliphatic sulfonates-binding protein - Escherichia coli (strain K12) - 1 TMS - Periplasm; B1X8N7 - Aliphatic sulfonates import ATP-binding protein SsuB - Escherichia coli (strain K12 / DH10B) - Cell inner membrane / Peripheral membrane protein; ssuC (P75851) - Putative aliphatic sulfonates transport permease protein SsuC - Escherichia coli (strain K12) - 6 TMS
Structures: 2X26

3.A.1.17.11  Putative ABC transporter specific for riboflavin, RibXYZ. RibY is called "NMT1/THI5 like domain protein" (Anderson et al. 2015).
Example: Riboflavin transporter, RibXYZ, of Thermobaculum terrenum RibY, 1 N-terminal TMS; R (D1CEG8) RibX, 7 TMSs, M (D1CEG9) RibZ, unknown [Bacteria, Thermobaculum]
Substrates: riboflavin
Proteins: D1CEG8 - NMT1/THI5 like domain protein - Thermobaculum terrenum (strain ATCC BAA-798 / YNP1) - 1 TMS; D1CEG9 - Binding-protein-dependent transport systems inner membrane component - Thermobaculum terrenum (strain ATCC BAA-798 / YNP1) - 7 TMS

3.A.1.17.12  Sulfonate and sulfonate ester uptake transporter, SsuABC (Koch et al. 2005).
Example: SsuABC of Corynebacterium glutamicum SsuA (R) SsuB (C) SsuC (M) [Bacteria, Actinobacteria]
Substrates: sulfonate, sulfonate ester
Proteins: A4QDI5 - Uncharacterized protein - Corynebacterium glutamicum (strain R) - 1 TMS; ssuB (Q8NR42) - Aliphatic sulfonates import ATP-binding protein SsuB - Corynebacterium glutamicum (strain ATCC 13032 / DSM 20300 / JCM 1318 / BCRC 11384 / CCUG 27702 / LMG 3730 / NBRC 12168 / NCIMB 10025 / NRRL B-2784 / 534) - Cell membrane / Peripheral membrane protein; CGL_RS06095 (Q8NR41) - ABC-type transporter, periplasmic component - Corynebacterium glutamicum (strain ATCC 13032 / DSM 20300 / JCM 1318 / LMG 3730 / NCIMB 10025) - 1 TMS

3.A.1.17.13  Putative thiamine (vitamin B1)-specific transporter, ThiXYZ (Rodionova et al. 2015).
Example: ThiXYZ of Chloroflexus aurantiacus ThiX, (M, 5 TMSs) (A9WDS0) ThiY, (R, 1 TMS) (A9WDR9) ThiZ, (C, 0 TMSs) (A9WDR8) [Bacteria, Chloroflexi]
Substrates: riboflavin
Proteins: A9WDS0 - Binding-protein-dependent transport systems inner membrane component - Chloroflexus aurantiacus (strain ATCC 29366 / DSM 635 / J-10-fl) - 6 TMS; A9WDR9 - NMT1/THI5 like domain protein - Chloroflexus aurantiacus (strain ATCC 29366 / DSM 635 / J-10-fl) - 1 TMS; A9WDR8 - ABC transporter related - Chloroflexus aurantiacus (strain ATCC 29366 / DSM 635 / J-10-fl)

3.A.1.17.14  Riboflavin uptake porter, RibXY (RibX, 168 aas and 6 TMSs; RibY, 351 aas) (Gutiérrez-Preciado et al. 2015).
Example: The putative cobalamin precursor/cobalt (CPC) transporter family includes proteins of about 190 aas with 4-6 TMSs. These proteins are encoded in operons that are subject to regulation by vitamin B12 (Rodionov et al. 2003). These and other ECF ABC families (3.A.1.18, 23, 25, 26, 28, 31 and 32) have been reviewed (Rempel et al. 2018). [Bacteria, Chloroflexi, RibXY of Chloroflexus aurantiacus, 3.A.1.18: The Cobalamin Precursor/Cobalt (CPC) Family]
Substrates: riboflavin
Proteins: ribX (A9WGD1) - Riboflavin transport system permease protein RibX - Chloroflexus aurantiacus (strain ATCC 29366 / DSM 635 / J-10-fl) - 6 TMS; ribY (A9WGD2) - Riboflavin-binding protein RibY - Chloroflexus aurantiacus (strain ATCC 29366 / DSM 635 / J-10-fl) - 1 TMS

Subfamily 3.A.1.18: The Cobalt Uptake Transporter (CoT) Family

3.A.1.18.1  Cobalt (Co2+) porter (Rodionov et al., 2006)ProteobacteriaCbiMNOQ of Salmonella typhimurium CbiM (M) (Q05594) CbiN (R) (Q05595) CbiO (C) (Q05596) CbiQ (M) (Q05598)
Substrates: micronutrient
Proteins: A5UXW2 - Putative uncharacterized protein - Roseiflexus sp. (strain RS-1) - 4 TMS; A5UXW1 - Cobalt transport protein - Roseiflexus sp. (strain RS-1) - 6 TMS; A5UXW0 - ABC transporter related - Roseiflexus sp. (strain RS-1)

3.A.1.18.2  Putative Co2+ ECF transporter, EcfSTA
Example: EcfSTA of Gloeobacter violaceus EcfS (S) (Q7NIY0) EcfT (T) (Q7NIX9) EcfA (A) (Q7NIX8) [Bacteria, Cyanobacteria]
Substrates: cobalt(2+)
Proteins: Q7NIY0 - Glr2052 protein - Gloeobacter violaceus (strain PCC 7421) - 6 TMS; Q7NIX9 - Glr2053 protein - Gloeobacter violaceus (strain PCC 7421) - 7 TMS; Q7NIX8 - ABC transporter ATP-binding protein - Gloeobacter violaceus (strain PCC 7421)

3.A.1.18.3  Putative Co2+ ECF transporter, EcfSTA
Example: 3.A.1.19: The Thiamin Uptake Transporter (ThiT) Family (Most similar to 3.A.1.10, 3.A.1.6 and 3.A.1.8 in that order) [Bacteria, Firmicutes, EcfSTA of Syntrophobotulus glycolicus EcfS (S) (F0SWZ4) EcfT (T) (F0SWZ5) EcfA (A) (F0SWZ6)]
Substrates: cobalt(2+)
Proteins: F0SWZ4 - Conserved hypothetical CHP02185, integral membrane protein - Syntrophobotulus glycolicus (strain DSM 8271 / FlGlyR) - 4 TMS; F0SWZ5 - Cobalt transport protein - Syntrophobotulus glycolicus (strain DSM 8271 / FlGlyR) - 7 TMS; F0SWZ6 - Monosaccharide-transporting ATPase - Syntrophobotulus glycolicus (strain DSM 8271 / FlGlyR)

Subfamily 3.A.1.19: The Thiamin Uptake Transporter (ThiT) Family (Most similar to 3.A.1.10, 3.A.1.6 and 3.A.1.8 in that order)

3.A.1.19.1  Thiamin, thiamin monophosphate and thiamin pyrophosphate porter. The 2.25 Å structure of ThiB (TbpA) has been solved (Soriano et al., 2008). ProteobacteriaThiBPQ of Salmonella typhimurium (functionally characterized and partially sequenced) and E. coli (fully sequenced but not functionally characterized) ThiB; TbpA (R) ThiP; YabK (M) ThiQ; YabJ (C)
Substrates: thiamine(1+) monophosphate, thiamine(1+) diphosphate, thiamine(1+)
Proteins: thiQ (P31548) - Thiamine import ATP-binding protein ThiQ - Escherichia coli (strain K12) - Cell inner membrane / Peripheral membrane protein; thiP (P31549) - Thiamine transport system permease protein ThiP - Escherichia coli (strain K12) - 12 TMS - Cell inner membrane / Multi-pass membrane protein; thiB (P31550) - Thiamine-binding periplasmic protein - Escherichia coli (strain K12) - 1 TMS - Periplasm
Structures: 2QRY
PMIDs: 1630901, 9278503, 16738553, 9535878, 15919996, 12664169, 12175925
Pfam: PF01547, PF00528, PF00005

3.A.1.19.2  The thiamine pyrophosphate (TPP) uptake porter (Bian et al., 2011).
Example: TPP transporter of Treponena denticola TDE0143/TDE0144/TDE0145 TDE0143 (R) (Q73RE6) TDE0144 (M) (Q73RE5) TDE0145 (C) (Q73RE4) [Bacteria]
Substrates: thiamine(1+)
Proteins: TDE_RS00695 (Q73RE6) - Thiamine ABC transporter, thiamine-binding protein - Treponema denticola (strain ATCC 35405 / CIP 103919 / DSM 14222) - 1 TMS; TDE_RS00700 (Q73RE5) - Thiamine ABC transporter, permease protein - Treponema denticola (strain ATCC 35405 / CIP 103919 / DSM 14222) - 12 TMS - Membrane / Multi-pass membrane protein; TDE_RS00705 (Q73RE4) - Thiamine ABC transporter, ATP-binding protein - Treponema denticola (strain ATCC 35405 / CIP 103919 / DSM 14222)
PMIDs: 15064399
Pfam: PF01547, PF00528, PF00005

3.A.1.19.3  ABC transporter of unknown function. The three genes encoding this system are adjacent to a gene homologous to a mycothiol maleylpyruvate isomerase.
Example: ABC transporter of Streptomyces hygroscopicus Periplasmic binding protein (R) (H2JXL4) Permease (M) (H2JXL5) ATPase (C) (H2JXL6) [Actinobacteria]
Proteins: H2JXL4 - ABC transporter substrate-binding protein - Streptomyces hygroscopicus subsp. jinggangensis (strain 5008) - 1 TMS; H2JXL5 - ABC transporter integral membrane protein - Streptomyces hygroscopicus subsp. jinggangensis (strain 5008) - 12 TMS; H2JXL6 - ABC transporter ATP-binding protein - Streptomyces hygroscopicus subsp. jinggangensis (strain 5008)

3.A.1.19.4  The putative sulfate/thiosulfate transporter, YnjBCD. YnjB has 12 TMSs. The three genes encoding this system are adjacent to one encoding a thiosulfate:sulfur transferase or a rhodanese (B7L6N1).
Example: YnjBCD of E. coli YnjB (possible receptor, R) (B7L6M8) YnjC (M) (B7L6M9) YnjD (C) (B7L6N0) [γ-Proteobacteria]
Substrates: sulfate, thiosulfate(2-)
Proteins: B7L6M8 - Uncharacterized protein - Escherichia coli (strain 55989 / EAEC); B7L6M9 - Fused putative transporter subunits of ABC superfamily: membrane components - Escherichia coli (strain 55989 / EAEC) - 12 TMS; B7L6N0 - Putative sulfate/thiosulfate transporter subunit: ATP-binding component of ABC superfamily transporter - Escherichia coli (strain 55989 / EAEC) - 1 TMS

3.A.1.19.5  Putative ABC transporter
Example: ABC transporter of Deinococcus deserti Permesae (M) (C1CWI2) ATPase (C) (C1CWI3) Possible periplasmic receptor (R) (C1CWI4) 3.A.1.20: The Brachyspira Iron Transporter (BIT) Family (Most similar to 3.A.1.6, 3.A.1.8 and 3.A.1.11) [Deinococcus-Thermus]
Proteins: C1CWI2 - Putative ABC transporter, permease component - Deinococcus deserti (strain VCD115 / DSM 17065 / LMG 22923) - 12 TMS - Membrane / Multi-pass membrane protein; C1CWI3 - Putative ABC transporter, ATP-binding component - Deinococcus deserti (strain VCD115 / DSM 17065 / LMG 22923); C1CWI4 - Uncharacterized protein - Deinococcus deserti (strain VCD115 / DSM 17065 / LMG 22923)

3.A.1.19.6  Probable 4 component ABC transporter with two ATPase of 387 and 368 aas, respectively, both annotated as MalK, one membrane protein that maps together with the two ATPases and is annotated CysW, and one receptor that maps separately for the other three and is designated MalE. It is not established that this repector maps with the other three constituents, but this has been inferred by the similarities of the two ATPases to MalK.
Example: 3.A.1.20: The Brachyspira Iron Transporter (BIT) Family (Most similar to 3.A.1.6, 3.A.1.8 and 3.A.1.11) [Archaea, Candidatus Heimdallarchaeota, Putative 4 component ABC uptake porter of unknown specificity, CysW/MalK/MalK/MalE of Candidatus Heimdallarchaeota archaeon LC_3 (marine sediment metagenome)]
Proteins: OLS20017 - OLS20017.1 Sulfate transport system permease protein CysW - Candidatus Heimdallarchaeota archaeon LC_3 - 12 TMS; OLS20018 - OLS20018.1 Trehalose/maltose import ATP-binding protein MalK - Candidatus Heimdallarchaeota archaeon LC_3; OLS20019 - OLS20019.1 Maltose/maltodextrin import ATP-binding protein MalK - Candidatus Heimdallarchaeota archaeon LC_3; OLS24721 - OLS24721.1 Maltotriose-binding protein precursor - Candidatus Heimdallarchaeota archaeon LC_3 - 1 TMS

Subfamily 3.A.1.20: The Brachyspira Iron Transporter (BIT) Family (Most similar to 3.A.1.6, 3.A.1.8 and 3.A.1.11)

3.A.1.20.1  The iron transporter, BitABCDEFSpirochaetesBitABCDEF of Brachyspira (Serpulina) hyodysenteriae BitA (R) BitB (R) BitC (R) BitD (C) BitE (M) BitF (M)
Substrates: iron(3+)
Proteins: O54368 - BitB - Treponema hyodysenteriae (Serpulina hyodysenteriae) - 1 TMS; O54369 - BitC - Treponema hyodysenteriae (Serpulina hyodysenteriae) - 1 TMS; O54370 - BitD - Treponema hyodysenteriae (Serpulina hyodysenteriae) - Cell inner membrane / Multi-pass membrane protein; O54371 - BitE - Treponema hyodysenteriae (Serpulina hyodysenteriae) - 6 TMS - Membrane / Multi-pass membrane protein; O54372 - BitF - Treponema hyodysenteriae (Serpulina hyodysenteriae) - 7 TMS - Membrane / Multi-pass membrane protein; Q9Z4R9 - BitA - Treponema hyodysenteriae (Serpulina hyodysenteriae) - 1 TMS
PMIDs: 10559160
Pfam: PF01547, PF00005, PF00528

3.A.1.20.2  Hexose-phosphate transporter. Transports glucose-6-phosphate (Km = 0.3 υM) and fructose-6-phosphate (1.3 υM). Sugar phsophates can be used as both carbon and phosphate sources (Moisi et al. 2013).
Example: Sugar phosphate uptake permease, FbpABC of Vibrio cholerae FbpA 344 aas (R) (Q9KLQ7) FbpB 700 aas (M) (Q9KLQ6) FbpC 351 aas (C) (Q9KLQ5) [Bacteria, Proteobacteria]
Substrates: hexose phosphate
Proteins: Q9KLQ7 - Iron(III) ABC transporter, periplasmic iron-compound-binding protein - Vibrio cholerae serotype O1 (strain ATCC 39315 / El Tor Inaba N16961) - 1 TMS; Q9KLQ6 - Iron(III) ABC transporter, permease protein - Vibrio cholerae serotype O1 (strain ATCC 39315 / El Tor Inaba N16961) - 16 TMS - Membrane / Multi-pass membrane protein; fbpC (Q9KLQ5) - Fe(3+) ions import ATP-binding protein FbpC - Vibrio cholerae serotype O1 (strain ATCC 39315 / El Tor Inaba N16961) - Cell inner membrane / Peripheral membrane protein

3.A.1.20.3  Iron (Fe3+) uptake porter, AfuABC (FbpABC) (Chin et al. 1996). AfuA has been characterized (Willemsen et al. 1997).
Example: AfuABC (FbpABC) of Actinobacillus pleuropneumoniae AfuA (R) AfuB (M) AfuC (C) [Bacteria, Proteobacteria]
Substrates: iron(3+)
Proteins: A3N294 - ABC-type Fe3+ transport system, periplasmic component - Actinobacillus pleuropneumoniae serotype 5b (strain L20) - 1 TMS; A3N295 - Ferric transport system permease protein fbpB - Actinobacillus pleuropneumoniae serotype 5b (strain L20) - 16 TMS; A3N296 - Ferric ABC transporter ATP-binding protein - Actinobacillus pleuropneumoniae
Structures: 4R72, 4R73, 4R74, 4R75

3.A.1.20.4  Putative glycerol phosphodiester uptake transporter. The three genes encoding this system are in an operon with a gene encoding a glycerophosphodiester phosphodiesterase, providing the evidence that this transporter might function to take up such substrates.
Example: Putative glycerol phosphodiester uptake porter of Bdellovibrio exovorus A11Q_2445 (R), 344 aas and 1 TMS A11Q_2446 (M), 541 aas and 12 TMSs A11Q_2447 (C), 245 aas and 0 TM [Bacteria, Proteobacteria]
Substrates: glycerol 1-phosphodiester(1-)
Proteins: M4VB92 - Uncharacterized protein - Bdellovibrio exovorus JSS - 12 TMS - Cell membrane / Multi-pass membrane protein; M4VBR2 - Uncharacterized protein - Bdellovibrio exovorus JSS; M4VF34 - Uncharacterized protein - Bdellovibrio exovorus JSS - 1 TMS

3.A.1.20.5  Possibly a Mg2+-citrate uptake porter with three components, R, M and C, as suggested by Mandal et al. 2019. However, this system appears more likely to be a ferric iron uptake system, based on sequence similarity studies (see other members of TC sub-family 3.A.1.20).
Example: 3.A.1.21: The Siderophore-Fe3+ Uptake Transporter (SIUT) Family [Bacteria, Deinococcus-Thermus, Fe3+ or Mg2+-citrate porter of Thermus thermophilus]
Proteins: TTH_RS10895 (Q53VZ2) - Iron ABC transporter, periplasmic iron-binding protein - Thermus thermophilus (strain HB8 / ATCC 27634 / DSM 579); TTH_RS10890 (Q53VZ3) - Putative iron ABC transporter, permease protein - Thermus thermophilus (strain HB8 / ATCC 27634 / DSM 579) - 12 TMS; TTH_RS10885 (Q53VZ4) - ABC transporter, ATP-binding protein - Thermus thermophilus (strain HB8 / ATCC 27634 / DSM 579)

Subfamily 3.A.1.21: The Siderophore-Fe3+ Uptake Transporter (SIUT) Family

3.A.1.21.1  The Fe3+-Yersiniabactin uptake transporter, YbtPQ (Brem et al., 2001; Fetherston et al., 1999)ProteobacteriaYbtPQ of Yersinia pestis YbtP (M-C) YbtQ (M-C)
Substrates: Yersiniabactin
Proteins: Q9R7V3 - YbtP - Yersinia pestis - 7 TMS - Membrane / Multi-pass membrane protein; Q9Z375 - YbtQ - Yersinia pestis - 7 TMS - Membrane / Multi-pass membrane protein
PMIDs: 11586360, 10231486, 15368893, 9818149, 12142430
Pfam: PF00664, PF00005

3.A.1.21.2  The Fe3+-carboxymycobactin transporter, IrtAB (Rodriguez and Smith, 2006). IrtA contains an FAD-binding domain (Ryndak et al., 2010).
Example: IrtAB of Mycobacterium tuberculosis IrtA (M-C) (P63391) IrtB (M-C) (P63393) [Actinobacteria]
Substrates: carboxymycobactin
Proteins: irtA (P63391) - Mycobactin import ATP-binding/permease protein IrtA - Mycobacterium tuberculosis (strain CDC 1551 / Oshkosh) - 6 TMS - Cell membrane / Multi-pass membrane protein; irtB (P63393) - Mycobactin import ATP-binding/permease protein IrtB - Mycobacterium tuberculosis (strain CDC 1551 / Oshkosh) - 6 TMS - Cell membrane / Multi-pass membrane protein; Rv2895c (P9WL31) - Uncharacterized protein Rv2895c - Mycobacterium tuberculosis (strain ATCC 25618 / H37Rv)
PMIDs: 9634230, 12218036
Pfam: PF00005, PF00664, PF08021, PF04954

3.A.1.21.3  IrtAB of 908 aas and 6 TMSs in a 2 + 2 + 2 TMS arrangement, and 579 aas, also with 6 TMSs in a 2 + 2 + 2 TMS arrangement, respectively. Together they form an ATC transporter with two membrane domains and two ATPase domains. They differ from 3.A.1.21.2, being about 70% idential with respect to both the two subunits. See IrtAB with TC# 3.A.1.21.2 for details about this transport system. It may function together with cMBT for the import of iron-bound carboxymycobactin (cMBT) (Shankar and Akhter 2025).
Example: 3.A.1.22: The Nickel Uptake Transporter (NiT) Family [None, Bacillati, Actinomycetota, IrtAB of Mycobacterium tuberculosis]
Proteins: irtA (G7CBF5) - Mycobactin import ATP-binding/permease protein IrtA - Mycolicibacterium thermoresistibile (strain ATCC 19527 / DSM 44167 / CIP 105390 / JCM 6362 / NCTC 10409 / 316) (Mycobacterium thermoresistibile) - 6 TMS - Cell inner membrane / Multi-pass membrane protein; G7VBF6 - Uncharacterized protein - Pyrobaculum ferrireducens

Subfamily 3.A.1.22: The Nickel Uptake Transporter (NiT) Family

3.A.1.22.1  Nickel (Ni2+) porter ProteobacteriaCbiKMQO of Actinobacillus pleuropneumoniae CbiK (R) CbiM (M) CbiQ (M) CbiO (C)
Substrates: cobalt(2+), nickel(2+)
Proteins: Q9S409 - CbiO - Actinobacillus pleuropneumoniae (Haemophilus pleuropneumoniae) - Mitochondrion inner membrane / Multi-pass membrane protein; DRF63_RS08900 (Q9S410) - CbiQ - Actinobacillus pleuropneumoniae (Haemophilus pleuropneumoniae) - 5 TMS - Mitochondrion inner membrane / Multi-pass membrane protein; Q9S411 - CbiM - Actinobacillus pleuropneumoniae (Haemophilus pleuropneumoniae) - 5 TMS; DRF63_RS08915 (Q9S413) - CbiK - Actinobacillus pleuropneumoniae (Haemophilus pleuropneumoniae) - 1 TMS - Mitochondrion inner membrane / Multi-pass membrane protein
PMIDs: 11157936
Pfam: PF10670, PF01891, PF02361, PF00005

3.A.1.22.2  The ABC exporter, CbiMNQ1O1.
Example: This and other ECF ABC families (3.A.1.18, 23, 25, 26, 28, 31 and 32) have been reviewed (Rempel et al. 2018). [Bacteria, Proteobacteria, ABC exporter of Desulfobacterium autotrophicum CbiM, 203 aas and 6 TMSs (M) CbiN, 186 aas and 2 TMSs (N- and C-terminal) (Probable auxiliary subunit) CbiQ1, 251 aas and 6 TMSs (M) CbiO1, 244 aas and 0 TMSs (C), 3.A.1.23: The Nickel/Cobalt Uptake Transporter (NiCoT) Family]
Proteins: ACN15415 - ACN15415.1 CbiM - Desulfobacterium autotrophicum HRM2 - 6 TMS; ACN15416 - ACN15416.1 CbiN - Desulfobacterium autotrophicum HRM2 - 2 TMS; ACN15417 - ACN15417.1 CbiQ1 - Desulfobacterium autotrophicum HRM2 - 6 TMS; ACN15418 - ACN15418.1 CbiO1 - Desulfobacterium autotrophicum HRM2

Subfamily 3.A.1.23: The Nickel/Cobalt Uptake Transporter (NiCoT) Family

3.A.1.23.1  Nickel (Ni2+) porter (Chen and Burne, 2003)FirmicutesUreMQO of Streptococcus salivarius UreM (M) (Q79CJ1) UreQ (M) (Q79CJ0) UreO (C) (Q79CI9) UreK (R) (Unknown)
Substrates: nickel(2+)
Proteins: Q79CI9 - Nickel transport ATP-binding protein UreO - Streptococcus salivarius; Q79CJ0 - Nickel permease UreQ - Streptococcus salivarius - 6 TMS - Membrane / Multi-pass membrane protein; Q79CJ1 - Nickel permease UreM - Streptococcus salivarius - 7 TMS - Membrane / Multi-pass membrane protein
PMIDs: 8550211
Pfam: PF02361, PF01891, PF00005